(R)-mevalonate biosynthesis in Danio rerio (Zebrafish) (Brachydanio rerio)

Class: Metabolic intermediate biosynthesis

Sub-pathway: (R)-mevalonate from acetyl-CoA
Step 2 of 3: Hydroxymethylglutaryl-CoA synthase, cytoplasmic, gene hmgcs1, UniProt A0A8M1PIL7, EC 2.3.3.10
  acetoacetyl-CoA + acetyl-CoA + H2O => (3S)-3-hydroxy-3-methylglutaryl-CoA + CoA + H(+) [RHEA:10188]
  Location: Cytoplasm
